2,3'-dichlorobiphenyl
Homo sapiens, Comparative Toxicogenomics Database, MeSH C091159

Interactions in context:
- 2,3'-dichlorobiphenyl metabolite inhibits the reaction [Dehydroepiandrosterone results in increased expression of SULT2A1 protein] (PMID 24508592)
- 2,3'-dichlorobiphenyl metabolite inhibits the reaction [SULT2A1 protein results in increased sulfation of Dehydroepiandrosterone] (PMID 24508592)
